# Tnk2 (tyrosine kinase, non-receptor, 2)

Organism: Mus musculus
Source: PhosphoSitePlus kinase-substrate dataset
Notation: residue and position, then seven residues on each side, with modifiable residues in lower case

Substrates (4):
- Akt1 (Akt serine/threonine kinase 1): Y176 EKATGRYyAMKILKK in Pkinase (in vivo and in vitro)
- Csk (c-src tyrosine kinase): Y18 GTECIAKyNFHGTAE in SH3_1 (in vivo, human kinase)
- Tnk2 (tyrosine kinase, non-receptor, 2): Y284 LPQNDDHyVMQEHRK in PK_Tyr_Ser-Thr (in vivo, human kinase)
- Pag1 (phosphoprotein associated with glycosphingolipid microdomains 1): Y224 GKADFAEyAsVDRNK in PAG (in vivo, human kinase); Y314 EEEISAMySSVNKPG in PAG (in vivo, human kinase); Y414 HVPKEsDyEsIGDLQ in PAG (in vivo, human kinase)
